Pathway figure: PtNPs change transcriptional networks
Paper: Anisotropic Platinum Nanoparticle-Induced Cytotoxicity, Apoptosis, Inflammatory Response, and Transcriptomic and Molecular Pathways in Human Acute Monocytic Leukemia Cells. Sangiliyandi Gurunathan, et al. Int J Mol Sci. 2020 Jan;21(2):440. PMC7014054, Figure 15
Automatic matches of the figure's words to Homo sapiens gene names (unchecked): NR4A2, NR4A1, RUNX2, FOS, ATF4, TNF, EGR1, JUND, JUN, STAT2, EGR3, EGR2, MAF, ATF3, TSC22D3

Caption: PtNPs change transcriptional networks. (A). Heatmap representing relative expression of differentially expressed transcription factors (TFs) in each sample. Seven and 29 TFs are enhanced and repressed by PtNPs. (B). KEGG pathway analysis conducted with differentially expressed transcription factors shown in the form of networks. JUN is identified as a key TF-modulating interconnector for other TFs regulating the KEGG pathways. TFs associated with pathways (IL-17 signaling, hormone production and secretion, hepatitis B infection, and T-cell differentiation) are altered. (C). Network showing interactions between JUN and other differentially expressed TFs. Dark-red and dark-blue nodes represent transcription factors with relatively higher and lower expression levels, respectively. Edge thickness represents the relative number of research references. (D). IGV genome browser images of expression level of JUN gene.
